5-(2-aminopropyl)benzofuran
Homo sapiens, Comparative Toxicogenomics Database, MeSH C000608250

Interactions in context:
- 5-(2-aminopropyl)benzofuran inhibits the reaction [SLC6A2 protein results in increased import of Biogenic Monoamines analog] (PMID 28506818)
- 5-(2-aminopropyl)benzofuran inhibits the reaction [SLC6A2 protein results in increased import of Fluorescent Dyes] (PMID 28506818)
- 5-(2-aminopropyl)benzofuran inhibits the reaction [SLC6A3 protein results in increased import of Biogenic Monoamines analog] (PMID 28506818)
- 5-(2-aminopropyl)benzofuran inhibits the reaction [SLC6A3 protein results in increased import of Fluorescent Dyes] (PMID 28506818)
- 5-(2-aminopropyl)benzofuran inhibits the reaction [SLC6A4 protein results in increased import of Biogenic Monoamines analog] (PMID 28506818)
- 5-(2-aminopropyl)benzofuran inhibits the reaction [SLC6A4 protein results in increased import of Fluorescent Dyes] (PMID 28506818)
